Organism: Clostridium bolteae ATCC BAA-613
Source: RegPrecise 3
Regulator type: Transcription factor
Regulation mode: repressor
Size: 4 genes in 1 operons
Method: comparative genomics reconstruction; positions are relative to the first gene's start codon

Regulated operons:
- SSF54637-bioY2-yhfS-yhfT. Site: TTGTTAAC-(16)-GTTGACAA at -66 (score 9). Genes: SSF54637 (CLOBOL_00883): Thioesterase/thiol ester dehydrase-isomerase; bioY2 (CLOBOL_00884): Substrate-specific component BioY of biotin ECF transporter; yhfS (CLOBOL_00885): Acetyl-CoA acetyltransferase (EC 2.3.1.9); yhfT (CLOBOL_00886): Long-chain-fatty-acid--CoA ligase (EC 6.2.1.3).

Regulon: BirA regulon
Biological process: Biotin biosynthesis
Effector: Biotin
Regulator family: BirA
Regulator locus tag: CLOBOL_06056
Regulog: BirA - Clostridia-3
